Organism: Homo sapiens

Steps:

1. Activation of conventional Protein Kinase C
Reaction: Ca2+ [cytosol] + DAG [plasma membrane] + PS [plasma membrane] + Protein Kinase C, conventional [cytosol] -> Activated conventional protein kinase C [plasma membrane]
Activators (+): DAG [plasma membrane]
The conventional Protein Kinase C (cPKC) isoforms have two membrane-targetting domains, a C1 domain which binds to the membrane lipid diacylglycerol (DAG) and a C2 domain which binds membrane phospholipids such as phosphatidylserine, in a calcium-dependent manner. Association of both domains with the plasma membrane produces a conformational change that releases an autoinhibitory pseudosubstrate segment from the substrate-binding cavity, allowing substrate binding and downstream signaling.
Protein Kinase C (PKC) is positively regulated by events that increase the plasma membrane concentration of diacylglycerol (DAG). Activation of PKC requires the coordinated binding of two membrane-targeting domains. The C1 domain binds diacylglycerol, the C2 domain binds phosphatidylserine. Each can bind the membrane independently, but with insufficient affinity for membrane recruitment and activation.
Where:
  DAG = 1,2-diacyl-sn-glycerol
  PS = 3-sn-phosphatidyl-L-serine
  Protein Kinase C, conventional = any of PRKCA, PRKCB, PRKCG
  Activated conventional protein kinase C = any of Activated PKC alpha, Activated PKC beta, Activated PKC gamma
  Activated PKC alpha = complex of DAG, 2 Ca2+, PS, PRKCA
  Activated PKC beta = complex of PRKCB, DAG, 3 Ca2+, PS
  Activated PKC gamma = complex of DAG, 3 Ca2+, PS, PRKCG
Evidence (PubMed): 9601053, 9814702, 19033211
Follows, from another pathway: Transport of Ca++ from platelet dense tubular system to cytoplasm; P2X1-mediated entry of Ca++ from plasma; Cation influx mediated by TRPC3/6/7; PLC gamma 2-mediated PIP2 hydrolysis; PLC-beta hydrolyses PIP2 to DAG and IP3; PLC beta-mediated PIP2 hydrolysis
Leads on, in another pathway, to: Phosphorylation of Platelet Sec-1; Phosphorylation of Syntaxin-4

Members (sub-pathways included) (133): A1BG, A2M, ABCC4, ACTN1, ACTN2, ACTN4, AHSG, ALB, ALDOA, ANXA5, APLP2, APOA1, APOH, APOOL, APP, BRPF3, CALM1, CALU, CAP1, CD109, CD36, CD63, CD9, CDC37L1, CFD, CFL1, CHID1, CLEC3B, CLU, CTSW, CYB5R1, CYRIB, ECM1, EGF, ENDOD1, F13A1, F5, F8, FAM3C, FERMT3, FGA, FGB, FGG, FLNA, FN1, GAS6, GTPBP2, HABP4, HGF, HRG, HSPA5, IGF1, IGF2, ISLR, ITGA2B, ITGB3, ITIH3, ITIH4, KNG1, LAMP2, LEFTY2, LGALS3BP, LHFPL2, LY6G6F, MAGED2, MANF, MMRN1, NHLRC2, OLA1, ORM1, ORM2, PCDH7, PCYOX1L, PDGFA, PDGFB, PECAM1, PF4, PFN1, PHACTR2, PLEK, PLG, POTEKP, PPBP, PPIA, PRKCA, PRKCB, PRKCG, PROS1, PSAP, QSOX1, RAB27B, RARRES2, SCCPDH, SCG3, SELENOP, SELP, SERPINA1, SERPINA3, SERPINA4, SERPINE1, SERPINF2, SERPING1, SOD1, SPARC, SPP2, SRGN, STX4, STXBP2, STXBP3, SYTL4, TAGLN2, TEX264, TF, TGFB1, TGFB2, TGFB3, THBS1, TIMP1, TIMP3, TLN1, TMSB4X, TMX3, TOR4A, TTN, TUBA4A, VCL, VEGFA, VEGFB, VEGFC, VEGFD, VTI1B, VWF, WDR1

These steps make up the pathway: Response to elevated platelet cytosolic Ca2+
Reactome R-HSA-76005

Parent pathway: Platelet activation, signaling and aggregation
Sub-pathways:
- Platelet degranulation
- Disinhibition of SNARE formation

Activation of phospholipase C enzymes results in the generation of second messengers of the phosphatidylinositol pathway. The events resulting from this pathway are a rise in intracellular calcium and activation of Protein Kinase C (PKC). Phospholipase C cleaves the phosphodiester bond in PIP2 to form 1,2 Diacylglycerol (DAG) and 1,4,5-inositol trisphosphate (IP3). IP3 opens Ca2+ channels in the platelet dense tubular system, raising intracellular Ca2+ levels. DAG is a second messenger that regulates a family of Ser/Thr kinases consisting of PKC isozymes (Nishizuka 1995). DAG achieves activation of PKC isozymes by increasing their affinity for phospholipid. Most PKC enzymes are also calcium-dependent, so their activation is in synergy with the rise in intracellular Ca2+. Platelets contain several PKC isoforms that can be activated by DAG and/or Ca2+ (Chang 1997).
Evidence (PubMed): 8424766